tynorphin
Homo sapiens, Comparative Toxicogenomics Database, MeSH C412863

Interactions in context:
- tynorphin inhibits the reaction [DPP3 protein results in increased cleavage of Enkephalin, Leucine] (PMID 10873616)
